Pathway: N(7)-methylguanine-tRNA biosynthesis
Organism: Nitrosococcus oceani (strain ATCC 19707 / BCRC 17464 / JCM 30415 / NCIMB 11848 / C-107)

Class: tRNA modification

Member: tRNA (guanine-N(7)-)-methyltransferase, gene trmB (Noc_1026), UniProt Q3JCB2, EC 2.1.1.33
  guanosine(46) in tRNA + S-adenosyl-L-methionine = N(7)-methylguanosine(46) in tRNA + S-adenosyl-L-homocysteine [RHEA:42708]
  Evidence for the pathway: by sequence model
